Enzyme: (-)-cyclopenine synthase
EC 1.14.11.81
Class: Oxidoreductases > Acting on paired donors, with incorporation or reduction of molecular oxygen > With 2-oxoglutarate as one donor, and incorporation of one atom of oxygen into each donor
Systematic name: cyclopeptine,2-oxoglutarate:oxygen oxidoreductase ((-)-cyclopenine-forming)
Also called: asqJ (gene name)

Reaction
- (1) cyclopeptine + 2-oxoglutarate + O2 = dehydrocyclopeptine + succinate + CO2 + H2O
- (2) dehydrocyclopeptine + 2-oxoglutarate + O2 = (-)-cyclopenine + succinate + CO2

Reactions in KEGG
- Cyclopeptine + 2-Oxoglutarate + Oxygen <=> Dehydrocyclopeptine + Succinate + CO2 + H2O (R13110)
- Dehydrocyclopeptine + 2-Oxoglutarate + Oxygen <=> (-)-Cyclopenine + Succinate + CO2 (R13111)

Substrates
- cyclopeptine; 2-oxoglutarate; O2; dehydrocyclopeptine

Products
- dehydrocyclopeptine; succinate; CO2; H2O; (-)-cyclopenine

Comment
- This fungal enzyme is involved in the biosynthesis of quinolone compounds. it catalyses two oxidation reactions: the first reaction results in a desaturation; the second reaction is a monooxygenation of the double bond, forming an epoxide. The enzyme is also active with 4'-methoxycyclopeptine.

Orthologs
- (-)-cyclopenine synthase (ASQJ, K26347)

History
- EC 1.14.11.81 created 2022

References
- Nover L and Luckner M. Mixed functional oxygenations during the biosynthesis of cyclopenin and cyclopenol, benzodiazepine alkaloids of penicillium cyclopium westling. Incorporation of molecular oxygen and NIH-shift. FEBS Lett 3:292-296 (1969) PMID:11947032
- Ishikawa N et al. Non-heme dioxygenase catalyzes atypical oxidations of 6,7-bicyclic systems to form the 6,6-quinolone core of viridicatin-type fungal alkaloids. Angew Chem Int Ed Engl 53:12880-4 (2014) PMID:25251934
- Brauer A et al. Structure of the Dioxygenase AsqJ: Mechanistic Insights into a One-Pot Multistep Quinolone Antibiotic Biosynthesis. Angew Chem Int Ed Engl 55:422-6 (2016) PMID:26553478
- Chang WC et al. Mechanistic Investigation of a Non-Heme Iron Enzyme Catalyzed Epoxidation in (-)-4'-Methoxycyclopenin Biosynthesis. J Am Chem Soc 138:10390-3 (2016) PMID:27442345
- Song X et al. Mechanistic insights into dioxygen activation, oxygen atom exchange and substrate epoxidation by AsqJ dioxygenase from quantum mechanical/molecular mechanical calculations. Phys Chem Chem Phys 19:20188-20197 (2017) PMID:28726913
- Liao HJ et al. Insights into the Desaturation of Cyclopeptin and its C3 Epimer Catalyzed by a non-Heme Iron Enzyme: Structural Characterization and Mechanism Elucidation. Angew Chem Int Ed Engl 57:1831-1835 (2018) PMID:29314482
- Mader SL et al. Catalytic mechanism and molecular engineering of quinolone biosynthesis in dioxygenase AsqJ. Nat Commun 9:1168 (2018) PMID:29563492
- Wojdyla Z and Borowski T. On how the binding cavity of AsqJ dioxygenase controls the desaturation reaction regioselectivity: a QM/MM study. J Biol Inorg Chem 23:795-808 (2018) PMID:29876666
- Li J et al. Epoxidation Catalyzed by the Nonheme Iron(II)- and 2-Oxoglutarate-Dependent Oxygenase, AsqJ: Mechanistic Elucidation of Oxygen Atom Transfer by a Ferryl Intermediate. J Am Chem Soc 142:6268-6284 (2020) PMID:32131594
- Tang H et al. Harnessing the Substrate Promiscuity of Dioxygenase AsqJ and Developing Efficient Chemoenzymatic Synthesis for Quinolones. ACS Catal 11:7186-7192 (2021) PMID:35721870
